Organism: Clostridium leptum DSM 753
Source: RegPrecise 3
Regulator type: RNA regulatory element
Size: 3 genes in 1 operons
Method: comparative genomics reconstruction; positions are relative to the first gene's start codon

Regulated operons:
Operon ilvB-ilvH1-leuA
  Element: GACAAATGCGTTGAT... at -483 (score 125.2)
  ilvB (CLOLEP_00230): Acetolactate synthase large subunit (EC 2.2.1.6)
  ilvH1 (CLOLEP_00229): Acetolactate synthase small subunit (EC 2.2.1.6)
  leuA (CLOLEP_00228): 2-isopropylmalate synthase (EC 2.3.3.13)

Regulon: T-box(Ile) regulon
Biological process: Amino acid metabolism
Effector: Ile-tRNA
Regulator family: RF00230
Regulog: T-box(Ile) - Clostridiaceae
